Text mining of the figure suggests these Homo sapiens genes: NLRP3, IL1B, ADO, GSDMD

Caption: The atypical inflammasome pathway activates caspase-11, which directly causes pyroptosis. In a specific model, NLRP3 causes procaspase-1 to be cleaved into active caspase-1, and activated caspase-1 cleaves IL-18 and IL-1β, resulting in cell pyroptosis. Simultaneously, P2X7 activation, cell death and the release of many inflammatory factors significantly increase the secretion of ATP, forming an inflammatory cascade, and finally, the formation of P2X7 macropores, leading to cell death.
Paper: Targeted P2X7/NLRP3 signaling pathway against inflammation, apoptosis, and pyroptosis of retinal endothelial cells in diabetic retinopathy. Hui Kong, et al. Cell Death Dis. 2022 Apr;13(4):336. PMC9001662, F8
Pathway figure: In DR, increased levels of LPS activates the inflammasome in typical and atypical forms
